LAMC3: pathway-derived functional interactions
Reactome functional interaction network. Organism: Homo sapiens.

- LAMC3 acts on [catalysis, same complex] FYN.
- LAMC3 is acted on by [catalysis, same complex, shared input] PTK2, PTK2B.
- LAMC3 is functionally linked, without direction, to [same complex, shared input] ACTB, ACTBL2, ACTG1, ACTN1, ACTN2, ACTN4, CAV1, DMBT1, FLNA, FLNB, HSPG2, ITGA1, ITGA10, ITGA11, ITGA2, ITGA2B, ITGA3, ITGA4, ITGA5, ITGA6, ITGA7, ITGA8, ITGA9, ITGAD, ITGAE, ITGAL, ITGAM, ITGAV, ITGAX, ITGB1, ITGB2, ITGB4, ITGB5, ITGB6, ITGB7, ITGB8, ITGBL1, NID1, NID2, NTN4, VCL.
- LAMC3 is functionally linked, without direction, to [same complex] COL10A1, COL11A1, COL11A2, COL12A1, COL13A1, COL14A1, COL15A1, COL16A1, COL17A1, COL1A1, COL1A2, COL20A1, COL27A1, COL2A1, COL3A1, COL4A1, COL4A2, COL4A3, COL4A4, COL4A5, COL4A6, COL5A1, COL5A2, COL5A3, COL6A1, COL6A2, COL6A3, COL8A1, COL8A2, COL9A1, COL9A2, COL9A3, FN1, LAMA2, LAMA4, LAMB1, LAMB2.
- LAMC3 is functionally linked, without direction, to [shared input] LIMS1, PARVA, PARVB.